Riboflavin biosynthesis protein ribD (ribD, PA4056); also called Diaminohydroxyphosphoribosylaminopyrimidine deaminase, DRAP deaminase, Riboflavin-specific deaminase, 5-amino-6-(5-phosphoribosylamino)uracil reductase, HTP reductase

Organism: Pseudomonas aeruginosa PAO1
Location: Cytoplasmic
General function: Involved in zinc ion binding
Specific function: Converts 2,5-diamino-6-(ribosylamino)-4(3h)-pyrimidinone 5'-phosphate into 5-amino-6-(ribosylamino)-2,4(1h,3h)- pyrimidinedione 5'-phosphate

Reactions:
5-Amino-6-(5'-phosphoribitylamino)uracil + NADP => 5-amino-6-(5-phospho-D-ribosylamino)uracil + NADPH

Metabolites:
2,5-Diamino-6-(5'-phosphoribosylamino)-4-pyrimidineone; 2,5-Diamino-6-hydroxy-4-(5-phosphoribosylamino)pyrimidine; 5-Amino-6-(5'-phosphoribitylamino)uracil; 5-Amino-6-(5'-phosphoribosylamino)uracil; Ammonia; Ammonium; Hydrogen ion; NADP; NADPH; Water

Gene Ontology:
Function: 5-amino-6-(5-phosphoribosylamino)uracil reductase activity; binding; catalytic activity; cation binding; diaminohydroxyphosphoribosylaminopyrimidine deaminase activity; hydrolase activity; hydrolase activity, acting on carbon-nitrogen (but not peptide) bonds; hydrolase activity, acting on carbon-nitrogen (but not peptide) bonds, in cyclic amidines; ion binding; metal ion binding; NADP or NADPH binding; nucleotide binding; oxidoreductase activity; oxidoreductase activity, acting on CH-OH group of donors; oxidoreductase activity, acting on the CH-OH group of donors, NAD or NADP as acceptor; transition metal ion binding; zinc ion binding
Process: metabolic process; nitrogen compound metabolic process; oxidation reduction; riboflavin biosynthetic process; riboflavin metabolic process